iAM_Pb448: Glutamate metabolism;Nitrogen metabolism;Arginine and proline metabolism
Organism: Plasmodium berghei
1 reaction and 2 genes.
The model file names no subsystems; reactions are grouped by the subsystem or pathway that their identifiers have in BiGG, VMH, KEGG or MetaCyc, so a group may be only a fragment of its pathway.

1. Glutamate dehydrogenase [NAD(P)+] (GDH_nadp), EC 1.4.1.13, 1.4.1.3, 1.4.1.4
   L-Glutamate + H2O + Nicotinamide adenine dinucleotide phosphate <=> 2-Oxoglutarate + H+ + Nicotinamide adenine dinucleotide phosphate - reduced + Ammonium  (chloroplast)
   Genes: PBANKA_101400 or PBANKA_102620
   Rhea 11613, 11614; KEGG R00248; MetaNetX MNXR100086

Genes: PBANKA_101400, PBANKA_102620